UDP-N-acetyl-alpha-D-glucosamine biosynthesis in Staphylococcus epidermidis (strain ATCC 35984 / DSM 28319 / BCRC 17069 / CCUG 31568 / BM 3577 / RP62A)

Class: Nucleotide-sugar biosynthesis

Sub-pathway: N-acetyl-alpha-D-glucosamine 1-phosphate from alpha-D-glucosamine 6-phosphate (route II)
Step 2 of 2: Bifunctional protein GlmU, gene glmU (SERP0137), UniProt Q5HRQ6, EC 2.7.7.23, 2.3.1.157
  alpha-D-glucosamine 1-phosphate + acetyl-CoA = N-acetyl-alpha-D-glucosamine 1-phosphate + CoA + H(+) [RHEA:13725]
  N-acetyl-alpha-D-glucosamine 1-phosphate + UTP + H(+) = UDP-N-acetyl-alpha-D-glucosamine + diphosphate [RHEA:13509]
  Cofactors: Mg(2+)
  Location: Cytoplasm
  Evidence for the pathway: by sequence model

Sub-pathway: UDP-N-acetyl-alpha-D-glucosamine from N-acetyl-alpha-D-glucosamine 1-phosphate
Step 1 of 1: Bifunctional protein GlmU, gene glmU (SERP0137), UniProt Q5HRQ6, EC 2.7.7.23, 2.3.1.157
  alpha-D-glucosamine 1-phosphate + acetyl-CoA = N-acetyl-alpha-D-glucosamine 1-phosphate + CoA + H(+) [RHEA:13725]
  N-acetyl-alpha-D-glucosamine 1-phosphate + UTP + H(+) = UDP-N-acetyl-alpha-D-glucosamine + diphosphate [RHEA:13509]
  Cofactors: Mg(2+)
  Location: Cytoplasm
  Evidence for the pathway: by sequence model
